Relations of Homo sapiens MACIR in Comparative Toxicogenomics Database, through Pathway Commons
Gene-to-gene relations here were derived automatically, often by joining two papers through a shared chemical. They need not mean that one gene acts on the other.

MACIR has its expression controlled by NOG [PMID 27188386].
MACIR has its state changed by ABCB1 [PMID 25728017, 28903495]; ALAD [PMID 16341691, 19515364, 20510440, 28903495, 30025905, 30081045]; ALDH2 [PMID 28212632, 28903495]; BACH1 [PMID 28903495, 36096218]; GCLM [PMID 25728017, 28903495]; GSTT1 [PMID 25728017, 28903495]; HECTD4 [PMID 28212632, 28903495]; MT2A [PMID 22005883, 28903495]; MYL2 [PMID 28212632, 28903495]; SLC11A2 [PMID 25483413, 28903495]; SLC4A7 [PMID 17687451, 28903495]; STIM1 [PMID 24953315, 28903495]; TRPC1 [PMID 24953315, 28903495]; VDR [PMID 19515364, 20692022, 23433214, 28903495].
MACIR is affected by (-)-demecolcine [PMID 23649840]; 2-palmitoylglycerol [PMID 37199045]; Arsenic [PMID 25304211]; FR900359 [PMID 37730182]; N(alpha)-methyl-L-tryptophan [PMID 31054353]; N-methyl-4-phenylpyridinium [PMID 24810058]; Selenium [PMID 19244175]; Vincristine [PMID 23649840]; aflatoxin B1 [PMID 22100608, 27153756]; all-trans-retinoic acid [PMID 15498508, 21934132, 33167477]; aristolochic acid A [PMID 33212167]; atrazine [PMID 22378314, 29505797]; benzo[a]pyrene [PMID 22316170, 27901495]; benzo[a]pyrene diol epoxide I [PMID 20382639]; bis(2-ethylhexyl) phthalate [PMID 31163220]; bisphenol A [PMID 28505145, 31601247]; coumarin [PMID 35688186]; cyclosporin A [PMID 25562108, 27989131]; dorsomorphin [PMID 27188386]; ethyl methanesulfonate [PMID 23649840]; formaldehyde [PMID 20655997]; lead(0) [PMID 28903495]; methyl methanesulfonate [PMID 23649840]; sunitinib [PMID 31533062]; tamibarotene [PMID 15498508].
MACIR is affected by temozolomide [PMID 31758290]; trichostatin A [PMID 24935251, 26272509, 27188386]; valproic acid [PMID 23179753, 24383497, 26272509, 27188386, 29154799].